Possible Homo sapiens genes, matched automatically to the figure's text: JAK2, STAT3, SMAD1, SMAD2, SMAD5, SMAD6, SMAD9, SMAD3, SMAD4, SMAD7

Caption: The hypothetical mechanisms by magnesium isoglycyrrhizinate which prevents fructose-induced hepatocyte EMT in liver fibrosis. Fructose down-regulates miR-375-3p expression to activate JAK2/STAT3 pathway and TGF-β1/Smad signaling, promoting hepatocyte EMT in liver fibrosis. Magnesium isoglycyrrhizinate protects against high fructose-induced EMT and liver fibrosis by increasing miR-375-3p expression to inhibit the JAK2/STAT3 pathway and then restrain TGF-β1/Smad signaling activation
Paper: Magnesium isoglycyrrhizinate ameliorates high fructose-induced liver fibrosis in rat by increasing miR-375-3p to suppress JAK2/STAT3 pathway and TGF-β1/Smad signaling. Yan-zi Yang, et al. Acta Pharmacol Sin. 2019 Jul;40(7):879-894. PMC6786319, F10
Pathway figure: Hypothetical mechanisms by magnesium isoglycyrrhizinate which prevents fructose-induced hepatocyte EMT in liver fibrosis
